ATP11A (ATPase, class VI, type 11A)
Signalling relations curated in SPIKE. Organism: Homo sapiens.

- Upstream: MIR122 inhibits (-) ATP11A. Luciferase activity assay [Tsai 2009, PMID 19296470]